# MKS1
Organism: Homo sapiens
Identifier: Q9NXB0
Protein name: Tectonic-like complex member MKS1

Regulation collected from pathway and interaction resources:
TCTN1 (Tectonic-1) acts on MKS1 [Cellinker; PMID 21725307]
Binding partners, no direction known: B9D2 [HINT, IntAct; PMID 32726168, 33961781]; DDX24 [HPRD, SPIKE; PMID 16169070, 17145710]

Intercellular roles and location: adhesion, cell adhesion, intracellular, plasma membrane